Pathway figure: Porphyrin Homeostasis Maintained by ABCG2 Regulates Self-Renewal of Embryonic Stem Cells
Paper: Porphyrin Homeostasis Maintained by ABCG2 Regulates Self-Renewal of Embryonic Stem Cells. Jimmy Susanto, et al. PLoS One. 2008;3(12):e4023. PMC2602981, F8

Caption: Diagram illustrating how inhibition of ABCG2 could lead to accumulation of PPIX and elevated levels of ROS, which in turn caused DNA damage and eventually activating p53 and γH2AX, Activation of p53 lead to downregulation of Nanog whilst γH2AX causes cell cycle arrest. Also depicted in the diagram is possible involvement of PI3K/AKT a well as hypoxia in this pathway.
